A compound

Properties
Formula: C30H33O20
Exact mass: 713.1565
Mol weight: 713.57

Reactions
Delphinidin 3-O-(6''-O-malonyl)-beta-D-glucoside + UDP-glucose <=> this compound + UDP (R07913, EC 2.4.1.238, 2.4.1.249)
this compound + UDP-glucose <=> Ternatin C5 + UDP (R07914, EC 2.4.1.249)

Pathways
Anthocyanin biosynthesis (map00942)

Classification
Lipids > PK  Polyketides > PK12 Flavonoids > PK1201 Anthocyanidins
Phytochemical compounds > Flavonoids > Flavonoids > Anthocyanidins and anthocyanins
Glycosides > O-glycosides > Anthocyanin glycosides > Glycosylated delphinidin
Dietary phytochemicals [br08012.html] > Flavonoids

The compound described above: Delphinidin 3-O-(6''-O-malonyl)-beta-glucoside-3'-O-beta-glucoside
KEGG compound C16304
Also called: Delphinidin 3-O-(6''-O-malonyl)-beta-D-glucoside-3'-O-beta-D-glucoside

Cross-references
PubChem: 47205612
ChEBI: 55336
NIKKAJI: J1.830.378G
